Reaction: Coenzyme A + 1,2-Diacyl-sn-glycerol 3-phosphate <-> Acyl-CoA + 1-Acyl-sn-glycerol 3-phosphate (SABIO-RK)